MNXR106166: Resistance-Nodulation-Cell Division (RND)

Reaction: hydrogencarbonate [side 1] + prostaglandin C1 [side 2] + Glutathionyl-leuc4 [side 1] = hydrogencarbonate [side 2] + prostaglandin C1 [side 1] + Glutathionyl-leuc4 [side 2]
Mass and charge balanced. Transport between compartments.
EC numbers: 2.A.60.1.5

The same reaction in each source database:
- BiGG r2269 (Resistance-Nodulation-Cell Division (RND)): Bicarbonate [extracellular] + Glutathionyl-leuc4 [extracellular] + Prostaglandin C1(1-) [cytosol] = Bicarbonate [cytosol] + Glutathionyl-leuc4 [cytosol] + Prostaglandin C1(1-) [extracellular]
